EC 1.1.3.15, (S)-2-hydroxy-acid oxidase (SABIO-RK enzyme)
Other names: (S)-2-hydroxy-acid:oxygen 2-oxidoreductase; glycolate oxidase; hydroxy-acid oxidase A; hydroxy-acid oxidase B; glycolate oxidase; oxidase, L-2-hydroxy acid; hydroxyacid oxidase A; L-alpha-hydroxy acid oxidase; L-2-hydroxy acid oxidase
Class: Oxidoreductases > Acting on the CH-OH group of donors > With oxygen as acceptor

Reactions measured:
- O2 + Glycolate <-> Glyoxylate + H2O2
- Glycolate + Acceptor <-> Glyoxylate + Reduced acceptor
- O2 + (S)-2-Hydroxy acid <-> H2O2 + 2-Oxo acid
- (S)-Mandelate + Acceptor <-> Reduced acceptor + alpha-Oxo-benzeneacetic acid
- O2 + Phenyllactate <-> H2O2 + Phenylpyruvate
- O2 + (S)-Mandelate <-> H2O2 + alpha-Oxo-benzeneacetic acid
- O2 + 2-Hydroxybutyrate <-> H2O2 + 2-Oxobutyrate
- O2 + L-2-Hydroxyisocaproate <-> H2O2 + 4-Methyl-2-oxopentanoate
- O2 + L-Lactate <-> Pyruvate + H2O2
- O2 + Methionine <-> Unknown + H2O2
- O2 + 2-Hydroxyvalerate <-> H2O2 + 2-Oxopentanoate
- O2 + 2-Hydroxycaproate <-> H2O2 + 2-Oxohexanoate
- O2 + 3-Chlorolactate <-> Unknown + H2O2
- L-Leucine + O2 <-> Unknown + H2O2
- L-Tryptophan + O2 <-> Unknown + H2O2
- O2 + (S)-2-Hydroxyisovalerate <-> H2O2 + alpha-Ketovaline
- O2 + 3-Chlorolactate <-> H2O2 + 3-Chloropyruvate
- O2 + (S)-3-(4-Hydroxyphenyl)lactate <-> H2O2 + 3-(4-Hydroxyphenyl)pyruvate
- L-Lactate + Acceptor <-> Pyruvate + Reduced acceptor
- O2 + (S)-2-Hydroxyglutarate <-> H2O2 + 2-Oxoglutarate
- (S)-2-Hydroxyglutarate + L-2-Hydroxyglutarate oxidase <-> Enzyme-ligand complex
- Sulfite + L-2-Hydroxyglutarate oxidase <-> Enzyme-ligand complex
- H2O + O2 + Glyoxylate <-> H2O2 + Oxalate
- O2 + 2-Hydroxyoctanoate <-> H2O2 + 2-Oxooctanoate